hypothetical protein (PA1268)

Organism: Pseudomonas aeruginosa PAO1
Location: Cytoplasmic
Specific function: proline racemase activity, 4-hydroxyproline epimerase activity